Review of the Correlation Between Epidermal Growth Factor Receptor Mutation Status and 18F-FDG Metabolic Activity in Non-Small Cell Lung Cancer
A Review of the Correlation Between Epidermal Growth Factor Receptor Mutation Status and 18F-FDG Metabolic Activity in Non-Small Cell Lung Cancer. Maoqing Jiang, et al. Front Oncol. 2022;12:780186. PMC9065410, F1

Glycolysis pathways of 18F-FDG and normal glucose and related metabolic pathways regulated by epidermal growth factor receptor (EGFR) signaling in EGFR-mutated non-small cell lung cancer (NSCLC). 18F-FDG is transported into cells by glucose transporters (GLUTs) and phosphorylated to 18F-FDG-6-phosphate by hexokinase (HK). It is trapped inside cells because 18F-FDG-6-phosphate is not a substrate of glycolysis or pentose phosphate pathway (PPP) and is unable to diffuse outside cells. The metabolites of pyruvate and ribose-5-phosphate in the glycolysis decreased significantly after treatment of lung adenocarcinoma cells with EGFR tyrosine kinase inhibitors (TKIs) ().
